Epigenetics and epilepsy prevention: the therapeutic potential of adenosine and metabolic therapies
Epigenetics and epilepsy prevention: the therapeutic potential of adenosine and metabolic therapies. Detlev Boison, et al. Neuropharmacology. ;167:107741-107741. PMC7220211, F1

Simplified representation of the effects of ketogenic diet (KD) on the adenosine (ADO) system. Ketogenic diet increases mitochondrial ATP production. ATP is a metabolic precursor of adenosine. Intracellular adenosine rapidly equilibrates with extracellular adenosine through equilibrative nucleoside transporters. Hence, an increase in mitochondrial ATP production increases extracellular adenosine and the activation of the anticonvulsant adenosine A1 receptor (A1R). Ketogenic diet also inhibits both forms of adenosine kinase. Blockade of ADK-S in the cytoplasm reduces intracellular adenosine metabolism, further boosting intracellular and extracellular adenosine. Blockade of SDK-L in the nucleus blocks the flux of methyl groups through the transmethylation pathway, which is responsible for adding methyl groups to DNA. Therefore, KD reduces global DNA methylation status an important antiepileptogenic epigenetic mechanism. These effects of the KD on ADK are particular relevant for epilepsy, because maladaptive processes lead to overexpression of ADK during epileptogenesis, resulting in an intranuclear and intracellular sink of adenosine, which drives increased DNA methylation.
